EC 3.1.1.32: phospholipase A1 (BRENDA) (part 2 of 7)
Reaction: phosphatidylcholine + H2O = 2-acylglycerophosphocholine + a carboxylate

Reaction and mechanism:
- phosphatidylcholine + H2O = 2-acylglycerophosphocholine + a carboxylate (structure-function relationship); Cavia porcellus, Drosophila melanogaster, Mus musculus, Homo sapiens, Rattus norvegicus, Bombyx mori, Dolichovespula maculata [Aoki 2007]

Natural substrates and products:
- RP534 is a bona fide PLA enzyme; Rickettsia prowazekii [Housley 2011]
- catalyzes the hydrolysis of phospholipids at the sn-1 position; Capsicum annuum [Seo 2008]
- isozyme mPA-PLA1beta is identical to the lipid defect locus lipase LPDL, encoded by gene lpd, homozygous insertion mutation leads to high levels of triacylglycerols in the plasma and hepatic steatosis; Homo sapiens [Aoki 2007]
- isozyme mPA-PLA1beta might plays a role in tumor progression; Mus musculus [Aoki 2007]
- monoglyceride lipase does exhibit PLA1 activity; Homo sapiens [Bolen 2011]
- release of lysophospholipids from the fat globule membrane decreasing the surface tension of skim milk and whey, overview, the enzyme improves foaming stability and properties of skim milk and whey, overview; Fusarium venenatum [Lilbaek 2007]
- the enzyme VipD possesses phospholipase A1 but not phospholipase A2 activity, EC 3.1.1.4; Legionella pneumophila [Gaspar 2014]
- the enzyme is a triacylglycerol lipase, EC 3.1.1.3, that is a carboxylester hydrolases catalyzing the hydrolysis of long-chain acylglycerols, but it is also active on phosphatidylcholine to a lesser extent; Sus scrofa [Aloulou 2014]
- the enzyme is activated by the binding of isoprenaline to beta2-adrenergic receptors; Cavia porcellus [Badiani 1995]
- the enzyme is important in phospholipid catabolism and the remodeling of the acyl groups of phospholipids; Mesocricetus auratus [Cao 1987]
- the enzyme is supposed to be responsible for the accumulation of lysophosphatidylcholine; Katsuwonus pelamis [Satouchi 1994]
- the enzyme plays an important role in the metabolism of high density lipoproteins, it may be responsible for the generation of docosahexaenoic acid DHA lysophospholipids in plasma, DHA is important in brain development and neurological function, the endothelial lipase is important in the delivery of DHA lysophospholipid carriers to the brain, overview; Homo sapiens [Chen 2007]
- the parasite enzyme of the infective stages generates lipid messengers that activate host cell protein kinase C, infection of Vero cells with the pathogen leads to an altered lipid composition with the appearance of free fatty acids, diacylglycerol, and lysophosphatidylcholine, overview, the enzyme might play an important role in host cell-parasite interaction preceding invasion; Trypanosoma cruzi [Belaunzaran 2007]
- 1-palmitoyl-2-linoleoyl phosphatidylcholine + H2O -> ? (the enzyme is responsible for about two-thirds of plasma 1-palmitoyl-2-linoleoyl phosphatidylcholine disappearance); Rattus norvegicus [Scagnelli 1991]
- 1-palmitoyl-2-oleoyl-phosphatidylcholine + H2O -> 2-oleoyl-lysophosphatidylcholine + palmitic acid; Trypanosoma cruzi [Wainszelbaum 2001]
- phosphatidic acid + H2O -> 2-acyl-lysophosphatidic acid + a carboxylate; Homo sapiens, Mus musculus [Nakajima 2002, Sonoda 2002, Hiramatsu 2003, Baba 2014]
- phosphatidic acid + H2O -> 2-acylglycerophosphatidic acid + a carboxylate; Bos taurus [Lin 2000]
- phosphatidylcholine + H2O -> 2-acylglycerophosphocholine + a carboxylate; Serratia sp., Tetrahymena thermophila, Trypanosoma cruzi, Katsuwonus pelamis, Escherichia coli, Sus scrofa, Aspergillus oryzae, Homo sapiens, Arabidopsis thaliana, Cavia porcellus, Drosophila melanogaster, Mus musculus, Rattus norvegicus, Bombyx mori, Dolichovespula maculata, Polybia paulista [Song 2000, Song 2002, Hartmann 2000, Wainszelbaum 2001, Hirano 2000, Kingma 2002, Miyazawa 2003, Shiba 2001, Nakajima 2002, Ishiguro 2001, Snijder 2001, Aoki 2007, Santos 2007]
- phosphatidylcholine + H2O -> 2-acylglycerophosphocholine + a carboxylate (acidolysis, substrate from fish oil, fatty acid residue composition, overview, Thermomyces lanuginosus/Fusarium oxysporum enzyme mixture); Fusarium oxysporum, Thermomyces lanuginosus [Kim 2007]
- phosphatidylcholine + H2O -> lysophosphocholine + a carboxylate; Trypanosoma brucei, Trypanosoma brucei 427 [Richmond 2007]

Substrates and products:
- His21 and Cys111 of H-Rev107 form a catalytic dyad. The N-terminal proline-rich and C-terminal hydrophobic domains are involved in the catalytic activity and/or proper folding; Rattus norvegicus [Uyama 2009]
- Val260 residue in enzyme's lid is critical for the interaction with lipid substrate, molecular dynamics calculations of lipase-phospholipid transition-state complexes in substrate binding determining the substrate specificity with phospholipids, molecular dynamics simulations, overview. Hydrolysis of egg yolk phosphatidylcholine by the enzyme shows a triphasic kinetic pattern; Sus scrofa [Aloulou 2014]
- distribution of phospholipids and lysophospholipids between fat globules and skim milk, foaming and surface properties, overview; Fusarium venenatum [Lilbaek 2007]
- enzyme cleaves at the sn-1 position; Vespa tropica [Rungsa 2018]
- enzyme displays sn-1-specific activity toward phosphatidylcholine, phosphatidylethanolamine, and phosphatidic acid, generating 2-acyl lysophospholipids; Saccharomyces cerevisiae, Saccharomyces cerevisiae BY4741 [Urafuji 2016]
- hydrolysis of diacylphospholipids; Aspergillus oryzae [Mawatari 2009]
- natural glycerophospholipids carrying a 1-acyl-bond are degraded in the following decreasing order of decreasing activity: phosphatidylcholine, phosphatidylinositol, 1-acyl-sn-glycero-3-phosphocholine, phosphatidylethanolamine, phosphatidylglycerol; Cavia porcellus [Fauvel 1984a]
- no activity with 1-alkyl-2-acyl-sn-glycero-3-phosphocholine; Cavia porcellus [Fauvel 1984a]
- no activity with phosphatidylcholine or triolein; Manduca sexta [Nieder 1983]
- no activity with phosphatidylethanolamine and phosphatidic acid by intracellular phospholipase A1; Caenorhabditis elegans [Imae 2010]
- no substrate: tripalmitoylglycerol, cholesteryl oleate. Enzyme is sn-1 specific; Arabidopsis thaliana [Noiriel 2004]
- several isozymes with different substrate specificities, overview, endothelial lipase hepatic lipase, and PLRP2 also exhibit triacylglycerol-hydrolyzing activity; Cavia porcellus, Mus musculus, Homo sapiens, Rattus norvegicus [Aoki 2007]
- substrate specificity, overview; Homo sapiens [Chen 2007]
- the Rickettsia prowazekii RP534 protein possesses phospholipase A1, i.e. PLA1, PLA2, and Lyso-PLA2 activities and can function in the absence of any eukaryotic cofactors in vitro, overview. RP534 protein is a homologue of the Pseudomonas aeruginosa ExoU phospholipase A secreted cytotoxin; Rickettsia prowazekii [Housley 2011]
- the enzyme also has lysophospholipase activity; Corticium centrifugum, Bos taurus [Uehara 1979, Van den Bosch 1974]
- the enzyme exhibits both phospholipase A1 and phospholipase A2 activity; Mus musculus, Mesocricetus auratus [Flesch 1985, Cao 1987]
- the enzyme hydrolyzes sn-1 ester bonds about 2000 times more efficiently than sn-2 ones, the enzyme exhibits weak, but significant sn-1 lysophospholipase activity; Mus musculus, Rattus norvegicus, Bos taurus [Uchiyama 1999]
- the enzyme preferentially hydrolyzes the sn-1 acyl ester in glycerophospholipids, yielding a fatty acid and 2-acyl-lysophospholipid, molecular mechanism underlying the substrate binding by the enzyme, overview; Streptomyces albidoflavus, Streptomyces albidoflavus NA297 [Murayama 2013]
- the substrate specificity is pH-dependent, the enzyme preferably hydrolyzes phosphatidic acid and phosphatidylserine at pH 7.2, it is active with lysophosphatidylcholine, but not with triglyceride and the 4-nitrophenyl ester of fatty acids, substrate specificity, overview. At the reaction equilibrium, the molar ratio of released free fatty acids (sn-1:sn-2) is 63:37; Streptomyces albidoflavus, Streptomyces albidoflavus NA297 [Sugimori 2012]
- transacylase activity; Katsuwonus pelamis [Hirano 1997]
- 1(3)-monoolein + H2O -> ?; Cavia porcellus [Fauvel 1984b]
- 1,2-didocosahexaenoyl-phosphatidylcholine + H2O -> 2-docosahexaenoyl-lysophosphatidylcholine + docosahexaenoic acid (19% of activity with 1-oleoyl-2-palmitoyl-phosphatidylcholine); Katsuwonus pelamis [Hirano 2000]
- 1,2-dimyristoyl-sn-glycero-3-phosphate + H2O -> ?; Streptomyces albidoflavus, Streptomyces albidoflavus NA297 [Sugimori 2012]
- 1,2-dimyristoyl-sn-glycero-3-phosphocholine + H2O -> 2-myristoyl-sn-glycero-3-phosphocholine + myristic acid; Serratia sp. [Song 2000]
- 1,2-dioctadecenoylthio-sn-glycero-3-phosphocholine + H2O -> 1-thio-2-octadecenoylthio-sn-glycero-3-phosphocholine + octadecenoate; Escherichia coli [Kingma 2002]
- 1,2-dioctadecenoylthio-sn-glycero-3-phosphoethanolamine + H2O -> 1-thio-2-octadecenoylthio-sn-glycero-3-phosphoethanolamine + octadecenoate; Escherichia coli [Kingma 2002]
- 1,2-dioctadecenoylthio-sn-glycero-3-phosphoglycerol + H2O -> 1-thio-2-octadecenoylthio-sn-glycero-3-phosphoglycerol + octadecenoate; Escherichia coli [Kingma 2002]
- 1,2-dioleoyl-sn-glycero-3-phosphoethanolamine + H2O -> ?; Streptomyces albidoflavus, Streptomyces albidoflavus NA297 [Sugimori 2012]
- 1,2-dioleoylphosphatidylcholine + H2O -> oleic acid + 2-oleoylglycerophosphocholine; Rattus norvegicus [Hostetler 1986]
- 1,2-dipalmitoyl-phosphatidylcholine + H2O -> 2-palmitoyl-sn-glycerophosphocholine + palmitate (substrate from Glycine max); Trypanosoma cruzi [Belaunzaran 2013]
- 1,2-dipalmitoyl-sn-glycero-3-phosphocholine + H2O -> ?; Streptomyces albidoflavus, Streptomyces albidoflavus NA297 [Sugimori 2012]
- 1- palmitoyl-2-oleoyl-phosphatidylcholine + H2O -> 2-oleoyl-lysophosphatidylcholine + palmitic acid; Katsuwonus pelamis [Hirano 2000]
- 1-acyl-2-oleoyl-sn-glycerophosphocholine + H2O -> acyl-glycerophosphocholine + oleic acid (labeled at the sn-2 position with [14C]oleic acid); Rickettsia prowazekii [Housley 2011]
- 1-acyl-lysophosphtidic acid + H2O -> glycerol-3-phosphate + a carboxylate (7% of activity with phosphatidic acid); Sus scrofa [Miyazawa 2003]
- 1-acyl-sn-glycero-3-phosphocholine + H2O -> fatty acid + glycero-3-phosphocholine; Cavia porcellus [Fauvel 1984a]
- 1-myristoyl 2-oleyl phosphatidylcholine + H2O -> 2-oleylglycerophosphocholine + myristoate; Arabidopsis thaliana [Noiriel 2004]
- 1-oleoyl-2-palmitoyl-phosphatidylcholine + H2O -> 2-palmitoyl-lysophosphatidylcholine + oleic acid; Katsuwonus pelamis [Hirano 2000]
- 1-oleoyl-2-stearoyl-3-sn-glycerophosphorylcholine + H2O -> ?; Polybia paulista [Santos 2007]
- 1-palmitoyl-2-arachidonoyl-glycero-3-phosphoethanolamine + H2O -> 2-arachidonoyl-lysophosphatidylethanolamine + H2O; Bos taurus [Pete 1995, Pete 1994]
- 1-palmitoyl-2-arachidonoylglycerophosphocholine + H2O -> palmitic acid + 2-arachidonoylglycerophosphocholine; Mus musculus, Bos taurus, Mesocricetus auratus [Flesch 1985, Pete 1995, Pete 1994, Cao 1987]
- 1-palmitoyl-2-docosahexaenoyl-phosphatidylcholine + H2O -> 2-docosahexaenoyl-lysophosphatidylcholine + palmitic acid; Katsuwonus pelamis [Hirano 2000]
- 1-palmitoyl-2-linoleoyl-phosphatidyl choline + H2O -> 2-linoleoyl-lysophosphatidyl choline + palmitic acid; Arabidopsis thaliana [Ishiguro 2001]
- 1-palmitoyl-2-linoleoyl-phosphorylcholine + H2O -> palmitic acid + 2-linoleoyl-1-lysophosphoryl choline; Capsicum annuum [Seo 2008]
- 1-palmitoyl-2-linoleoyl-sn-3-glycerophosphorylethanolamine + H2O -> palmitic acid + 2-linoleoyl-sn-3-glycerophosphorylethanolamine; Rattus norvegicus [Waite 1981]
- 1-palmitoyl-2-linoleoylglycerophosphocholine + H2O -> ?; Mus musculus, Rattus norvegicus, Katsuwonus pelamis [Flesch 1985, Scagnelli 1991, Hirano 1997]
- 1-palmitoyl-2-linoleoylphosphatidylethanolamine + H2O -> ?; Bos taurus [Van den Bosch 1974]
- 1-palmitoyl-2-oleoylglycerophosphocholine + H2O -> palmitic acid + 2-oleoylglycerophosphocholine; Mus musculus, Prevotella melaninogenica, Prevotella melaninogenica 576 [Flesch 1985, Bulkacz 1981]
- 1-palmitoyl-2-oleoylphosphatidylcholine + H2O -> 2-oleoylphosphatidylcholine + palmitate; Trichoderma atroviride, Trichoderma atroviride ZB-ZH292 [Beig-Mohammadi 2018]
- 1-palmitoyl-2-oleyl-phosphatidic acid + H2O -> 2-oleyl-lysophosphatidic acid + palmitate; Saccharomyces cerevisiae, Saccharomyces cerevisiae BY4741 [Urafuji 2016]
- 1-palmitoyl-2-oleyl-phosphatidylcholine + H2O -> 2-oleyl-lysophosphatidylcholine + palmitate; Saccharomyces cerevisiae [Urafuji 2016]
- 1-palmitoyl-2-oleyl-phosphatidylethanolamine + H2O -> 2-oleyl-lysophosphatidylethanolamine + palmitate; Saccharomyces cerevisiae [Urafuji 2016]
- 1-palmitoyl-2-palmitoylglycerophosphocholine + H2O -> palmitic acid + 2-palmitoylglycerophosphocholine; Bos taurus [Pete 1995, Pete 1994]
- 1-palmitoyllysophosphatidylcholine + H2O -> palmitic acid + lysophosphatidylcholine (weak activity); Rattus norvegicus [Hostetler 1986]
- 1-stearoyl-2-arachidonoylglycerophosphocholine + H2O -> stearic acid + 2-arachidonoylglycerophosphocholine; Bos taurus, Mesocricetus auratus [Pete 1995, Pete 1994, Cao 1987]
- 1-stearoyl-2-arachidonoylglycerophosphoinositol + H2O -> stearic acid + 2-arachidonoylglycerophosphoinositol; Bos taurus, Mesocricetus auratus [Pete 1995, Cao 1987]
- 1-stearoyl-2-arachidonyl-sn-glycero-3-phosphoinositol + H2O -> 2-arachidonylglycero-3-phosphoinositol + ? (product: no release of free arachidonate); Rattus norvegicus [Ueda 1993a]
- 1-stearoyl-2-oleoyl-3-sn-glycerophosphorylcholine + H2O -> ?; Polybia paulista [Santos 2007]
- 2-acyl-sn-glycero-3-phosphocholine + H2O -> fatty acid + glycerophosphocholine; Cavia porcellus [Fauvel 1984a]
- 2-hexadecanoylthio-ethane-1-phosphocholine + H2O -> thio-ethane-1-phosphocholine + hexadecanoate; Escherichia coli [Kingma 2002]
- 2-monoolein + H2O -> ?; Cavia porcellus [Fauvel 1984b]
- 2-oleoylphosphatidylcholine + H2O -> oleic acid + glycerophosphocholine; Rattus norvegicus [Hostetler 1991]
- 4-nitrophenyl butyrate + H2O -> 4-nitrophenol + butyrate; Capsicum annuum [Seo 2008]
- cardiolipin + H2O -> ?; Mycolicibacterium phlei [Nishijima 1974]
- diacyl-sn-glycero-3-phosphorylcholine + H2O -> fatty acid + lysophosphatidylcholine; Rattus norvegicus [Woelk 1973]
- diacyl-sn-glycero-3-phosphorylethanolamine + H2O -> fatty acid + lysophosphatidylethanolamine; Rattus norvegicus [Woelk 1973]
- diolein + H2O -> ?; Cavia porcellus [Fauvel 1984b]
- dipalmitoylphosphatidylcholine + H2O -> ?; Rattus norvegicus [Hostetler 1982]
- dipalmitoylphosphatidylcholine + H2O -> palmitic acid + 1-lyso-2-palmitoylphosphatidylcholine; Mus musculus, Homo sapiens, Rattus norvegicus [Uyama 2009]
- hexadecanoylthioethane-1-phosphocholine + H2O -> hexadecanoate + thioethane-1-phosphocholine; Escherichia coli [Kingma 2002]
- high-density lipoprotein + H2O -> fatty acid + ?; Homo sapiens [Keller 2008]
- L-alpha-phosphatidyl-L-serine + H2O -> 2-acyl-1-glycerophosphoserine + a carboxylate (substrate from Glycine max); Streptomyces albidoflavus [Sugimori 2012]
- L-alpha-phosphatidylcholine + H2O -> 2-acylglycerophosphocholine + a carboxylate (PLA1 activity for egg yolk lecithin hydrolysis, substrate from egg yolk or Glycine max); Streptomyces albidoflavus [Sugimori 2012]
- L-alpha-phosphatidylglycerol + H2O -> ?; Streptomyces albidoflavus [Sugimori 2012]
- L-alpha-phosphatidylinositol + H2O -> 2-acyl-sn-glycero-3-phosphoinositol + a carboxylate; Streptomyces albidoflavus [Sugimori 2012]
- lecithin + H2O -> ? (from Glycine max); Streptomyces albidoflavus [Sugimori 2012]
- lysophosphatidylcholine + H2O -> ? (weak substrate); Arabidopsis thaliana [Noiriel 2004]
- monogalactosyldiacylglycerol + H2O -> 1-lyso-2-acyl-3-galactosyl-sn-glycerol + a fatty acid anion; Capsicum annuum [Seo 2008]
- phosphatidic acid + H2O -> 2-acyl-lysophosphatidic acid + a carboxylate; Streptomyces albidoflavus, Streptomyces albidoflavus NA297 [Sugimori 2012]
- phosphatidic acid + H2O -> 2-acyl-lysophosphatidic acid + a carboxylate (best substrate); Homo sapiens [Nakajima 2002]
- phosphatidic acid + H2O -> 2-acyl-lysophosphatidic acid + a carboxylate (preferred substrate in vitro); Mus musculus, Homo sapiens [Baba 2014]
- phosphatidic acid + H2O -> 2-acylglycerol-3-phosphate + a carboxylate; Arabidopsis thaliana [Noiriel 2004]
- phosphatidic acid + H2O -> 2-acylglycerophosphatidic acid + a carboxylate; Saccharomyces cerevisiae, Saccharomyces cerevisiae BY4741 [Urafuji 2016]
- phosphatidic acid + H2O -> 2-acylglycerophosphatidic acid + a carboxylate (the catalytic preference for phosphatidic acid increases in the presence of membranes containing cholesterol, diacylglycerol, sn-1-stearoyl-2-arachidonoylphosphatidylethanolamine instead of sn-1-palmitoyl-2-oleeoylphosphatidylethanolamine and 10 mol% phosphatidic acid per 100 mol% total phosphoglycerides); Bos taurus [Lin 2000]
- phosphatidic acid + H2O -> 2-acyllysophosphatidic acid + a carboxylate (phosphatidic acid-specific isozymes mPA-PLA1alpha and mPA-PLA1beta); Mus musculus [Aoki 2007]
- phosphatidic acid + H2O -> ? (phosphatidic acid-specific isozymes mPA-PLA1alpha and mPA-PLA1beta); Cavia porcellus, Homo sapiens, Rattus norvegicus [Aoki 2007]
- phosphatidic acid + H2O -> lysophosphatidic acid + a carboxylate; Sus scrofa [Miyazawa 2003]
- phosphatidylcholine + 2-acylglycerophosphocholine -> 2-acylglycerophosphocholine + phosphatidylcholine (regiospecific transacylation activity, PLA1 transfers a fatty acid at the sn-1 position of a donor phosphatidylcholine to the sn-1 position of an acceptor 2-acyl-lysophosphatidylcholine); Katsuwonus pelamis [Hirano 2000]
- phosphatidylcholine + H2O -> 1-acyl-2-oleoyl-sn-glycerophosphocholine + arachidonic acid (labeled at the sn-2 position with [14C]arachadonic acid); Rickettsia prowazekii [Housley 2011]
- phosphatidylcholine + H2O -> 2-acylglycerophosphocholine + a carboxylate; Rattus norvegicus, Mus musculus, Homo sapiens, Thermomyces lanuginosus [Piret 2005, Uyama 2009, Bang 2016, Xin 2017]
- phosphatidylcholine + H2O -> 2-acylglycerophosphocholine + a carboxylate (18fold lower initial rate than with phosphatidic acid); Bos taurus [Lin 2000]
- phosphatidylcholine + H2O -> 2-acylglycerophosphocholine + a carboxylate (7% of activity with phosphatidic acid, at 0.1% Triton X-100); Sus scrofa [Miyazawa 2003]
- phosphatidylcholine + H2O -> 2-acylglycerophosphocholine + a carboxylate (phosphatidylcholine from shark liver); Homo sapiens [Chen 2007]
- phosphatidylcholine + H2O -> 2-acylglycerophosphocholine + a carboxylate (substrate from egg yolk); Fusarium oxysporum, Thermomyces lanuginosus [Zhao 2014]
- phosphatidylcholine + H2O -> 2-acylglycerophosphocholine + a carboxylate (substrate from egg yolk, the regiospecificity and hydrolysis profile of the enzyme is typical of a PLA1 enzyme generating lysophosphatidic acid, but not hydrolyzing the ester bond at the sn-2 position); Sus scrofa [Aloulou 2014]
- phosphatidylcholine + H2O -> 2-acylglycerophosphocholine + a carboxylate (trivial name lecithin; product: trivial name lysolecithin); Aspergillus oryzae [Shiba 2001]
- phosphatidylcholine + H2O -> 2-acylglycerophosphocholine + a carboxylate (very low activity); Homo sapiens [Nakajima 2002]
- phosphatidylcholine + H2O -> 2-acylglycerophosphocholine + a fatty acid anion; Homo sapiens, Serratia sp. xJF1, Pseudomonas sp. [Qiu 2009, Eydoux 2008, Badellino 2008, Fu 2008, Nishihara 2008]
- phosphatidylcholine + H2O -> 2-acylglycerophosphocholine + a fatty acid anion (PLA1 displays a strong preference for phosphatidylcholine as a substrate); Capsicum annuum [Seo 2008]
- phosphatidylcholine + H2O -> 2-acylglycerophosphocholine + a fatty acid anion (phosphatidylcholine is more easily hydrolyzed than phosphatidylethanolamine); Katsuwonus pelamis [Hiratsuka 2008]
- phosphatidylcholine + H2O -> ?; Cavia porcellus, Rattus norvegicus, Prevotella melaninogenica, Prevotella melaninogenica 576, Mycolicibacterium phlei, Mesocricetus auratus [Fauvel 1984a, Waite 1981, Bulkacz 1981, Nishijima 1974, Badiani 1992, Cao 1987]
- phosphatidylcholine + H2O -> ? (hydrolysis of L-phosphatidylcholine and not D-phosphatidylcholine); Escherichia coli [Scandella 1971]
- phosphatidylcholine + H2O -> ? (hydrolysis only if phosphatidylserine, phosphatidylethanolamine or phosphatidic acid is present); Bos taurus [Pete 1995]
- phosphatidylcholine + H2O -> ? (no activity); Bos taurus [Ueda 1993b]
- phosphatidylcholine + H2O -> lysophosphatidylcholine + a carboxylate; Saccharomyces cerevisiae, Saccharomyces cerevisiae BY4741 [Urafuji 2016]
- phosphatidylcholine + H2O -> lysophosphatidylcholine + fatty acid; Homo sapiens [Bolen 2011]
- phosphatidylcholine + H2O -> lysophosphatidylcholine + fatty acid (intracellular phospholipase A1); Caenorhabditis elegans [Imae 2010]

References:
[Fauvel 1984a] Fauvel, J.; Chap, H.; Roques, V.; Douste-Blazy, L. Substrate specificity of two cationic lipases with high phospholipase A1 activity purified from guinea pig pancreas. II. Studies on glycerophospholipids (1984), Biochim. Biophys. Acta, 792, 72-78.
[Hostetler 1986] Hostetler, K.Y.; Gardner, M.F.; Giordano, J.R. Purification of lysosomal phospholipase A and demonstration of proteins that inhibit phospholipase A in a lysosomal fraction from rat kidney cortex (1986), Biochemistry, 25, 6456-6461.
[Flesch 1985] Flesch, I.; Schmidt, B.; Ferber, E. Acylchain specificity and kinetic properties of phospholipase A1 and A2 of bone marrow-derived macrophages (1985), Z. Naturforsch. C, 40, 356-363.
[Nieder 1983] Nieder, M.; Law, J.H. A phospholipase A1 from the hemolymph of the tobacco hornworm, Manduca sexta (1983), J. Biol. Chem., 258, 4304-4310.
[Hostetler 1982] Hostetler, K.Y.; Yazaki, P.J.; van den Bosch, H. Purification of lysosomal phospholipase A. Evidence for multiple isoenzymes in rat liver (1982), J. Biol. Chem., 257, 13367-13373.
[Satouchi 1994] Satouchi, K.; Sakaguchi, M.; Shirakawa, M.; Hirano, K.; Tanaka, T. Lysophosphatidylcholine from white muscle of bonito Euthynnus pelamis (Linnaeus): involvement of phospholipase A activity for its production (1994), Biochim. Biophys. Acta, 1214, 303-308.
[Ueda 1993a] Ueda, H.; Kabayshi, T.; Kishimoto, M.; Tsutsumi, T.; Okuyama, H. A possible pathway of phosphoinositide metabolism through EDTA-insensitive phospholipase A1 followed by lysophosphoinositide-specific phospholipase C in rat brain (1993), J. Neurochem., 61, 1874-1881.
[Waite 1981] Waite, M.; Rao, R.H.; Griffin, H.; Franson, R.; Miller, C.; Sisson, P.; Frye, J. Phospholipases A1 from lysosomes and plasma membranes of rat liver (1981), Methods Enzymol., 71, 674-689.
[Bulkacz 1981] Bulkacz, J.; Erbland, J.F.; MacGregor, J. Phospholipase A activity in supernatants from cultures of Bacteroides melaninogenicus (1981), Biochim. Biophys. Acta, 664, 148-155.
[Uehara 1979] Uehara, S.; Hasegawa, K.; Iwai, K. Purification and properties of phospholipase A1 produced by Corticium centrifugum (1979), Agric. Biol. Chem., 43, 517-525.
[Nishijima 1974] Nishijima, M.; Akamatsu, Y.; Nojima, S. Purification and properties of a membrane-bound phospholipase A1 from Mycobacterium phlei (1974), J. Biol. Chem., 249, 5658-5667.
[Van den Bosch 1974] Van den Bosch, H.; Aarsman, A.J.; Van Deenen, L.L.M. Isolation and properties of a phospholipase A1 activity from beef pancreas (1974), Biochim. Biophys. Acta, 348, 197-209.
[Woelk 1973] Woelk, H.; Porcellati, G. Subcellular distribution and kinetic properties of rat brain phospholipases A1 and A2 (1973), Hoppe-Seyler's Z. Physiol. Chem., 354, 90-100.
[Scandella 1971] Scandella, C.J.; Kornberg, A. A membrane-bound phospholipase A1 purified from Escherichia coli (1971), Biochemistry, 10, 4447-4456.
[Badiani 1995] Badiani, K.; Arthur, G. Evidence for receptor and G-protein regulation of a phosphatidylethanolamine-hydrolysing phospholipase A1 in guinea-pig heart microsomes: stimulation of phospholipase A1 activity by DL-isoprenaline and guanine nucleotides (1995), Biochem. J., 312, 805-809.
[Badiani 1992] Badiani, K.; Lu, X.; Arthur, G. Evidence for the regulation of guinea-pig heart microsomal phosphatidylcholine-hydrolysing phospholipase A1 by guanosine 5'-[gamma-thio]triphosphate (1992), Biochem. J., 288, 965-968.
[Hostetler 1991] Hostetler, K.Y.; Gardner, M.F. Purification of rat kidney lysosomal phospholipase A1 (1991), Methods Enzymol., 197, 325-330.
[Ueda 1993b] Ueda, H.; Kobayashi, T.; Kishimoto, M.; Tsusumi, T.; Watanabe, S.; Okuyama, H. The presence of Ca2+-independent phospholipase A1 highly specific for phosphatidylinositol in bovine brain (1993), Biochem. Biophys. Res. Commun., 195, 1272-1279.
[Scagnelli 1991] Scagnelli, G.P.; Cooper, P.S.; VandenBroek, J.M.; Berman, W.F.; Schwartz, C.C. Plasma 1-palmitoyl-2-linoleoyl phosphatidylcholine. Evidence for extensive phospholipase A1 hydrolysis and hepatic metabolism of the product (1991), J. Biol. Chem., 266, 18002-18011.
[Pete 1995] Pete, M.J.; Exton, J.H. Phospholipid interactions affect substrate hydrolysis by bovine brain phospholipase A1 (1995), Biochim. Biophys. Acta, 1256, 367-373.
[Pete 1994] Pete, M.J.; Ross, A.H.; Exton, J.H. Purification and properties of phospholipase A1 from bovine brain (1994), J. Biol. Chem., 269, 19494-19500.
[Uchiyama 1999] Uchiyama, S.I.; Miyazaki, Y.; Amakasu, Y.; Kuwata, H.; Nakatani, Y.; Atsumi, G.I.; Murakami, M.; Kudo, I. Characterization of heparin low-affinity phospholipase A1 present in brain and testicular tissue (1999), J. Biochem., 125, 1001-1010.
[Hirano 1997] Hirano, K.; Tanaka, A.; Yoshizumi, K.; Tanaka, T.; Satouchi, K. Properties of phospholipase A1/transacylase in the white muscle of bonito Euthynnus pelamis (Linnaeus) (1997), J. Biochem., 122, 1160-1166.
[Fauvel 1984b] Fauvel, J.; Chap, H.; Roques, V.; Sarda, L.; Douste-Blazy, L. Substrate specificity of two cationic lipases with high phospholipase A1 activity purified from guinea pig pancreas (1984), Biochim. Biophys. Acta, 792, 65-71.
[Cao 1987] Cao, Y.Z.; Tam, S.W.; Arthur, G.; Chen, H.; Choy, P.C. The purification and characterization of a phospholipase A in hamster heart cytosol for the hydrolysis of phosphatidylcholine (1987), J. Biol. Chem., 262, 16927-16935.
[Song 2000] Song, J.K.; Rhee, J.S. Simultaneous enhancement of thermostability and catalytic activity of phospholipase A1 by evolutionary molecular engineering (2000), Appl. Environ. Microbiol., 66, 890-894.
[Song 2002] Song, J.K.; Chung, B.; Oh, Y.H.; Rhee, J.S. Construction of DNA-shuffled and incrementally truncated libraries by a mutagenic and unidirectional reassembly method: changing from a substrate specificity of phospholipase to that of lipase (2002), Appl. Environ. Microbiol., 68, 6146-6151.
[Hartmann 2000] Hartmann, M.; Guberman, A.; Florin-Christensen, M.; Tiedtke, A. Screening for and characterization of phospholipase A1 hypersecretory mutants of Tetrahymena thermophila (2000), Appl. Microbiol. Biotechnol., 54, 390-396.
[Wainszelbaum 2001] Wainszelbaum, M.; Isola, E.; Wilkowsky, S.; Cannata, J.J.B.; Florin-Christensen, J.; Florin-Christensen, M. Lysosomal phospholipase A1 in Trypanosoma cruzi: an enzyme with a possible role in the pathogenesis of Chagas' disease (2001), Biochem. J., 355, 765-770.
[Lin 2000] Lin, Q.; Higgs, H.N.; Glomset, J.A. Membrane lipids have multiple effects on interfacial catalysis by a phosphatidic acid-preferring phospholipase A1 from bovine testis (2000), Biochemistry, 39, 9335-9344.
[Hirano 2000] Hirano, K.; Okada, E.; Tanaka, T.; Satouchi, K. Purification and regiospecificity of multiple enzyme activities of phospholipase A1 from bonito muscle (2000), Biochim. Biophys. Acta, 1483, 325-333.
[Kingma 2002] Kingma, R.L.; Snijder, H.J.; Dijkstra, B.W.; Dekker, N.; Egmond, M.R. Functional importance of calcium binding sites in outer membrane phospholipase A (2002), Biochim. Biophys. Acta, 1561, 230-237.
[Miyazawa 2003] Miyazawa, D.; Ikemoto, A.; Fujii, Y.; Okuyama, H. Partial purification and characterization of phosphatidic acid-specific phospholipase A1 in porcine platelet membranes (2003), Biochim. Biophys. Acta, 1631, 17-25.
[Shiba 2001] Shiba, Y.; Ono, C.; Fukui, F.; Watanabe, I.; Serizawa, N.; Gomi, K.; Yoshikawa, H. High-level secretory production of phospholipase A1 by Saccharomyces cerevisiae and Aspergillus oryzae (2001), Biosci. Biotechnol. Biochem., 65, 94-101.
[Nakajima 2002] Nakajima, K.; Sonoda, H.; Mizoguchi, T.; Aoki, J.; Arai, H.; Nagahama, M.; Tagaya, M.; Tani, K. A novel phospholipase A1 with sequence homology to a mammalian Sec23p-interacting protein, p125 (2002), J. Biol. Chem., 277, 11329-11335.
[Sonoda 2002] Sonoda, H.; Aoki, J.; Hiramatsu, T.; Ishida, M.; Bandoh, K.; Nagai, Y.; Taguchi, R.; Inoue, K.; Arai, H. A novel phosphatidic acid-selective phospholipase A1 that produces lysophosphatidic acid (2002), J. Biol. Chem., 277, 34254-34263.
[Hiramatsu 2003] Hiramatsu, T.; Sonoda, H.; Takanezawa, Y.; Morikawa, R.; Ishida, M.; Kasahara, K.; Sanai, Y.; Taguchi, R.; Aoki, J.; Arai, H. Biochemical and molecular characterization of two phosphatidic acid-selective phospholipase A1s, mPA-PLA1alpha and mPA-PLA1beta (2003), J. Biol. Chem., 278, 49438-49447.
[Ishiguro 2001] Ishiguro, S.; Kawai-Oda, A.; Ueda, J.; Nishida, I.; Okada, K. The DEFECTIVE IN ANTHER DEHISCIENCE gene encodes a novel phospholipase A1 catalyzing the initial step of jasmonic acid biosynthesis, which synchronizes pollen maturation, anther dehiscence, and flower opening in Arabidopsis (2001), Plant Cell, 13, 2191-2209.
[Snijder 2001] Snijder, H.J.; Van Eerde, J.H.; Kingma, R.L.; Kalk, K.H.; Dekker, N.; Egmond, M.R.; Dijkstra, B.W. Structural investigations of the active-site mutant Asn156Ala of outer membrane phospholipase A: Function of the Asn-His interaction in the catalytic triad (2001), Protein Sci., 10, 1962-1969.
[Piret 2005] Piret, J.; Schanck, A.; Delfosse, S.; Van Bambeke, F.; Kishore, B.K.; Tulkens, P.M.; Mingeot-Leclercq, M.P. Modulation of the in vitro activity of lysosomal phospholipase A1 by membrane lipids (2005), Chem. Phys. Lipids, 133, 1-15.
[Noiriel 2004] Noiriel, A.; Benveniste, P.; Banas, A.; Stymne, S.; Bouvier-Nave, P. Expression in yeast of a novel phospholipase A1 cDNA from Arabidopsis thaliana (2004), Eur. J. Biochem., 271, 3752-3764.
[Richmond 2007] Richmond, G.S.; Smith, T.K. The role and characterization of phospholipase A1 in mediating lysophosphatidylcholine synthesis in Trypanosoma brucei (2007), Biochem. J., 405, 319-329.
[Chen 2007] Chen, S.; Subbaiah, P.V. Phospholipid and fatty acid specificity of endothelial lipase: Potential role of the enzyme in the delivery of docosahexaenoic acid (DHA) to tissues (2007), Biochim. Biophys. Acta, 1771, 1319-1328.
[Aoki 2007] Aoki, J.; Inoue, A.; Makide, K.; Saiki, N.; Arai, H. Structure and function of extracellular phospholipase A1 belonging to the pancreatic lipase gene family (2007), Biochimie, 89, 197-204.
[Kim 2007] Kim, I.; Garcia, H.S.; Hill, C.G. Phospholipase A1-catalyzed synthesis of phospholipids enriched in n-3 polyunsaturated fatty acid residues (2007), Enzyme Microb. Technol., 40, 1130-1135.
[Lilbaek 2007] Lilbaek, H.M.; Fatum, T.M.; Ipsen, R.; Soerensen, N.K. Modification of milk and whey surface properties by enzymatic hydrolysis of milk phospholipids (2007), J. Agric. Food Chem., 55, 2970-2978.
[Belaunzaran 2007] Belaunzaran, M.L.; Wainszelbaum, M.J.; Lammel, E.M.; Gimenez, G.; Aloise, M.M.; Florin-Christensen, J.; Isola, E.L. Phospholipase A1 from Trypanosoma cruzi infective stages generates lipid messengers that activate host cell protein kinase C (2007), Parasitology, 134, 491-502.
[Santos 2007] Santos, L.D.; Santos, K.S.; de Souza, B.M.; Arcuri, H.A.; Cunha-Neto, E.; Castro, F.M.; Kalil, J.E.; Palma, M.S. Purification, sequencing and structural characterization of the phospholipase A1 from the venom of the social wasp Polybia paulista (Hymenoptera, Vespidae) (2007), Toxicon, 50, 923-937.
[Qiu 2009] Qiu, G.; Hill, J.S. Endothelial lipase promotes apolipoprotein AI-mediated cholesterol efflux in THP-1 macrophages (2009), Arterioscler. Thromb. Vasc. Biol., 29, 84-91.
[Eydoux 2008] Eydoux, C.; Spinelli, S.; Davis, T.L.; Walker, J.R.; Seitova, A.; Dhe-Paganon, S.; De Caro, A.; Cambillau, C.; Carriere, F. Structure of human pancreatic lipase-related protein 2 with the lid in an open conformation (2008), Biochemistry, 47, 9553-9564.
[Badellino 2008] Badellino, K.O.; Wolfe, M.L.; Reilly, M.P.; Rader, D.J. Endothelial lipase is increased in vivo by inflammation in humans (2008), Circulation, 117, 678-685.
[Fu 2008] Fu, J.; Huang, H.; Meng, K.; Yuan, T.; Yao, B.; Shi, Y.; Ouyang, P. A novel cold-adapted phospholipase A1 from Serratia sp. xjF1: Gene cloning, expression and characterization (2008), Enzyme Microb. Technol., 42, 187-194.
[Hiratsuka 2008] Hiratsuka, S.; Kitagawa, T.; Yamagishi, K.; Wada, S. Phospholipase A1 activity of crude enzyme extracted from the ovaries of skipjack tuna (2008), Fish. Sci., 74, 146-152.
[Keller 2008] Keller, P.M.; Rust, T.; Murphy, D.J.; Matico, R.; Trill, J.J.; Krawiec, J.A.; Jurewicz, A.; Jaye, M.; Harpel, M.; Thrall, S.; Schwartz, B. A high-throughput screen for endothelial lipase using HDL as substrate (2008), J. Biomol. Screen., 13, 468-475.
[Nishihara 2008] Nishihara, M.; Kamata, M.; Koyama, T.; Yazawa, K. New phospholipase A1-producing bacteria from a marine fish (2008), Mar. Biotechnol., 10, 382-387.
[Seo 2008] Seo, Y.S.; Kim, E.Y.; Mang, H.G.; Kim, W.T. Heterologous expression, and biochemical and cellular characterization of CaPLA1 encoding a hot pepper phospholipase A1 homolog (2008), Plant J., 53, 895-908.
[Mawatari 2009] Mawatari, S.; Yunoki, K.; Sugiyama, M.; Fujino, T. Simultaneous preparation of purified plasmalogens and sphingomyelin in human erythrocytes with phospholipase A1 from Aspergillus orizae (2009), Biosci. Biotechnol. Biochem., 73, 2621-2625.
[Uyama 2009] Uyama, T.; Morishita, J.; Jin, X.H.; Okamoto, Y.; Tsuboi, K.; Ueda, N. The tumor suppressor gene H-Rev107 functions as a novel Ca2+-independent cytosolic phospholipase A1/2 of the thiol hydrolase type (2009), J. Lipid Res., 50, 685-693.
[Housley 2011] Housley, N.A.; Winkler, H.H.; Audia, J.P. The Rickettsia prowazekii ExoU homologue possesses phospholipase A1 (PLA1), PLA2, and Lyso-PLA2 activities and can function in the absence of any eukaryotic cofactors in vitro (2011), J. Bacteriol., 193, 4634-4642.
[Bolen 2011] Bolen, A.L.; Naren, A.P.; Yarlagadda, S.; Beranova-Giorgianni, S.; Chen, L.; Norman, D.; Baker, D.L.; Rowland, M.M.; Best, M.D.; Sano, T.; Tsukahara, T.; Liliom, K.; Igarashi, Y.; Tigyi, G. The phospholipase A1 activity of lysophospholipase A-I links platelet activation to LPA production during blood coagulation (2011), J. Lipid Res., 52, 958-970.
[Imae 2010] Imae, R.; Inoue, T.; Kimura, M.; Kanamori, T.; Tomioka, N.H.; Kage-Nakadai, E.; Mitani, S.; Arai, H. Intracellular phospholipase A1 and acyltransferase, which are involved in Caenorhabditis elegans stem cell divisions, determine the sn-1 fatty acyl chain of phosphatidylinositol (2010), Mol. Biol. Cell, 21, 3114-3124.
[Aloulou 2014] Aloulou, A.; Frikha, F.; Noiriel, A.; Bou Ali, M.; Abousalham, A. Kinetic and structural characterization of triacylglycerol lipases possessing phospholipase A1 activity (2014), Biochim. Biophys. Acta, 1841, 581-587.
[Sugimori 2012] Sugimori, D.; Kano, K.; Matsumoto, Y. Purification, characterization, molecular cloning and extracellular production of a phospholipase A1 from Streptomyces albidoflavus NA297 (2012), FEBS open bio, 2, 318-327.
[Zhao 2014] Zhao, T.; No, d.a..S.; Kim, B.H.; Garcia, H.S.; Kim, Y.; Kim, I.H. Immobilized phospholipase A1-catalyzed modification of phosphatidylcholine with n-3 polyunsaturated fatty acid (2014), Food Chem., 157, 132-140.
[Baba 2014] Baba, T.; Kashiwagi, Y.; Arimitsu, N.; Kogure, T.; Edo, A.; Maruyama, T.; Nakao, K.; Nakanishi, H.; Kinoshita, M.; Frohman, M.A.; Yamamoto, A.; Tani, K. Phosphatidic acid (PA)-preferring phospholipase A1 regulates mitochondrial dynamics (2014), J. Biol. Chem., 289, 11497-11511.
[Murayama 2013] Murayama, K.; Kano, K.; Matsumoto, Y.; Sugimori, D. Crystal structure of phospholipase A1 from Streptomyces albidoflavus NA297 (2013), J. Struct. Biol., 182, 192-196.
[Belaunzaran 2013] Belaunzaran, M.L.; Wilkowsky, S.E.; Lammel, E.M.; Gimenez, G.; Bott, E.; Barbieri, M.A.; de Isola, E.L. Phospholipase A1: a novel virulence factor in Trypanosoma cruzi (2013), Mol. Biochem. Parasitol., 187, 77-86.
[Gaspar 2014] Gaspar, A.H.; Machner, M.P. VipD is a Rab5-activated phospholipase A1 that protects Legionella pneumophila from endosomal fusion (2014), Proc. Natl. Acad. Sci. USA, 111, 4560-4565.
[Beig-Mohammadi 2018] Beig-Mohammadi, Z.; Hamidi-Esfahani, Z.; Sahari, M.; Khosravi-Darani, K. Purification and characterization of extracellular phospholipase A1 from Trichoderma atroviride sp. ZB-ZH292 (2018), Biocatal. Agricult. Biotechnol., 13, 176-181 .
[Urafuji 2016] Urafuji, K.; Arioka, M. Yor022c protein is a phospholipase A1 that localizes to themitochondrial matrix (2016), Biochem. Biophys. Res. Commun., 480, 302-308 .
[Bang 2016] Bang, H.J.; Kim, I.H.; Kim, B.H. Phospholipase A1-catalyzed hydrolysis of soy phosphatidylcholine to prepare L-alpha-glycerylphosphorylcholine in organic-aqueous media (2016), Food Chem., 190, 201-206 .
[Xin 2017] Xin, R.; Khan, F.I.; Zhao, Z.; Zhang, Z.; Yang, B.; Wang, Y. A comparative study on kinetics and substrate specificities of phospholipase A1 with Thermomyces lanuginosus lipase (2017), J. Colloid Interface Sci., 488, 149-154 .
[Rungsa 2018] Rungsa, P.; Peigneur, S.; Daduang, S.; Tytgat, J. Purification and biochemical characterization of VesT1s, a novel phospholipase A1 isoform isolated from the venom of the greater banded wasp Vespa tropica (2018), Toxicon, 148, 74-84 .